quinoline
Homo sapiens, Comparative Toxicogenomics Database, MeSH C037219

Quinoline analog results in increased expression of protein:
- ACOT7, ANXA1, ANXA2, CCNB1, CDKN1A, CNDP2, CSDE1, EEF1G, FSCN1, LGALS3, LMNA, LTA4H, NAMPT, NME2, PAICS, PDHA1, PLPBP, PRKAR1A, PSMC1, PSMC5, PSMD7, SERPINB1, SERPINB5, TP53, WDR1 (PMID 18645022)

Quinoline analog results in decreased expression of protein:
- ANP32A, BTF3, CBX3, EEF2, FUBP1, HNRNPD, HNRNPL, LMNA, MTHFD2, NACA, OLA1, PDAP1, PSMA3, PSMD4, RANBP1, RCN2, RRM1, TXNDC5, YBX1 (PMID 18645022)

Quinoline analog results in increased activity of protein:
- AIF1 (PMID 18645022)
- ESR1 (PMID 30896932)
- TP53 (PMID 12082016)

Quinoline analog results in decreased activity of protein:
- CYP1A2 (PMID 15916432)
- MAP3K20 (PMID 15737997)
- MAP3K8 (PMID 16973359)

Quinoline analog affects the expression of protein:
- E2F1 (PMID 15450938)

Quinoline results in decreased activity of protein:
- MAP2K1 (PMID 18393446)

Quinoline analog results in increased expression of protein mutant form:
- TP53 (PMID 18645022)

Interactions in context:
- quinoline analog results in increased cleavage of and results in increased activity of CASP3 protein (PMID 18645022)
- [quinoline analog results in increased expression of TP53 protein] which results in increased expression of CDKN1A protein (PMID 18645022)
- CYP2A6 protein results in increased metabolism of quinoline (PMID 8824525)
- CYP2E1 protein results in increased hydroxylation of quinoline (PMID 8824525)
- quinoline inhibits the reaction [Estradiol binds to ESR1 protein] (PMID 30896932)
- quinoline analog binds to and results in decreased activity of F2R protein (PMID 16380251)
- quinoline analog binds to and results in decreased activity of [ITGA5 protein binds to ITGB3 protein] (PMID 16984141)
- quinoline analog inhibits the reaction [MAP3K20 protein promotes the reaction [Anisomycin results in increased phosphorylation of and results in increased activity of MAPK8 protein]] (PMID 15737997)
- quinoline analog results in decreased phosphorylation of and results in decreased activity of MAPK8 protein (PMID 15737997)
- quinoline analog binds to and affects the activity of PPARA protein (PMID 17610302)
- quinoline analog binds to and affects the activity of PPARG protein (PMID 17610302)
- quinoline analog results in increased phosphorylation of and results in increased activity of TLR8 protein (PMID 17868034)
- quinoline analog inhibits the reaction [Lipopolysaccharides results in increased expression of TNF protein] (PMID 16973359)

Effects on cell and tissue processes:
- quinoline analog results in increased positive regulation of intracellular estrogen receptor signaling pathway, in Cell Line, Tumor (PMID 30896932)
- [Propylene Glycol co-treated with quinoline co-treated with Benzoic Acid co-treated with ethyl carbonate] affects respiratory system process, in Lung (PMID 26459355)
